SynGO synapse annotation of Rpl37a
Organism: Mus musculus
Type: Gene Ontology causal activity model
Rationale: 18/5/2018 Pim rule: NAS_CPLX_1 rationale: Ribosomes are present in the axonal compartment (Fig.1, RL22 used as marker protein using the RiboTag mouse line; electron and fluorescence microscopy) and protein translation is shown to occur in this compartment (PMID:27321671). RL37A is a generally accepted constituent of the ribosome. No functions of RL37A are known independent from the ribosomal complex. Inference to term "translation (GO:0006412)" occurs_in "presynapse (GO:0098793)" is trivial. C_ref CC: SynGO ID #1681 ("presynaptic ribosome") P_inf CC: SynGO ID #3172 P_inf CC additional: - Distler et al.(2014), PMID:25211037, Table S1, prep:synapse Complex membership: RL37A protein is a fixed member of the 60S ribosomal subunit complex. - Shown in crystal structure (PMID:28138070, see Fig.1, name: eL43) - GO annotations to "structural constituent of ribosome (GO:0003735)" (ISO and IEA). Experimental description: "In-depth protein profiling of the postsynaptic density from mouse hippocampus using data-independent acquisition proteomics."
Gene products: Rpl37a

Annotated activities:
1. activity of Rpl37a [author statement without traceable support: PMID 25211037]
   part of: translation at presynapse [PMID 25211037]